Reaction: UDP-D-glucose + 4-Coumaryl alcohol <-> UDP + 4-Hydroxycinnamyl alcohol 4-D-glucoside (SABIO-RK)